Organism: Homo sapiens
Source: CollecTRI2
Regulator class: candidate transcription cofactor
Content: signed links from curated resources and from text mining of abstracts (ExTRI2); counts in brackets are statements of an increase or a decrease

Activated targets (16):
- ACE (angiotensin I converting enzyme): ExTRI2; PMID 17452507
- IL6 (interleukin 6): ExTRI2; PMID 35734173
- PPARG (peroxisome proliferator activated receptor gamma): ExTRI2 (5 up, 0 down); PMID 9539737, 15711575, 9561840
- REN (renin): ExTRI2; PMID 10523341, 12195119, 18800139
- SIK2 (salt inducible kinase 2): ExTRI2; PMID 24752134
- LEP (leptin): ExTRI2 (2 up, 0 down); PMID 9421459
- THRSP (thyroid hormone responsive): ExTRI2; PMID 10207099
- CXCL10 (C-X-C motif chemokine ligand 10): ExTRI2; PMID 35734173
- CCL20 (C-C motif chemokine ligand 20): ExTRI2; PMID 35734173
- CHRDL1 (chordin like 1): ExTRI2 (2 up, 0 down); PMID 37761873
- FASN (fatty acid synthase): ExTRI2 (2 up, 0 down); PMID 11278421, 10207099, 13129455
- IL22 (interleukin 22): ExTRI2; PMID 35734173
- ZMIZ1 (zinc finger MIZ-type containing 1): ExTRI2; PMID 17512505
- BGLAP (bone gamma-carboxyglutamate protein): ExTRI2; PMID 9121491
- FAS (Fas cell surface death receptor): ExTRI2 (3 up, 0 down); PMID 9421459, 11278421
- NR0B2 (nuclear receptor subfamily 0 group B member 2): ExTRI2; PMID 15123650

Repressed targets (4):
- CDH11 (cadherin 11): ExTRI2; PMID 30290240
- CYP7A1 (cytochrome P450 family 7 subfamily A member 1): ExTRI2; PMID 15123650
- AQP4 (aquaporin 4): ExTRI2; PMID 21451595
- NPHS1 (NPHS1 adhesion molecule, nephrin): ExTRI2; PMID 24698975

Targets with no sign in the literature, given a positive sign by the database's default rules (3):
- DHCR7 (7-dehydrocholesterol reductase): ExTRI2; PMID 11279217
- CTSB (cathepsin B): ExTRI2; PMID 37156877
- ALB (albumin): ExTRI2; PMID 16612256

Regulator: ADD1 (adducin 1)
